Reaction: GDP (MNXM1103285) + 1,6-beta-D-Galactosyl-(alpha-1,2-L-fucosyl)-N-acetyl-D-glucosamine (MNXM165437) = GDP-L-fucose (MNXM1364175) + beta-D-Galactosyl-1,6-N-acetyl-beta-D-glucosamine (MNXM167286)
Not balanced or not checked.
Compounds:
- GDP (MNXM1103285; chebi:58189), C10H12N5O11P2, charge -3, SMILES NC1=NC2=C(N=CN2[C@@H]2O[C@H](COP(=O)([O-])OP(=O)([O-])[O-])[C@@H](O)[C@H]2O)C(=O)N1
- 1,6-beta-D-Galactosyl-(alpha-1,2-L-fucosyl)-N-acetyl-D-glucosamine (MNXM165437; sabiorkM:29719)
- GDP-L-fucose (MNXM1364175; chebi:17009), C16H25N5O15P2, charge 0, SMILES C[C@@H]1OC(OP(=O)(O)OP(=O)(O)OC[C@H]2O[C@@H](N3C=NC4=C3N=C(N)NC4=O)[C@H](O)[C@@H]2O)[C@@H](O)[C@H](O)[C@@H]1O
- beta-D-Galactosyl-1,6-N-acetyl-beta-D-glucosamine (MNXM167286; sabiorkM:29720)

The same reaction in each source database:
- SABIO-RK: GDP-L-fucose + beta-D-Galactosyl-1,6-N-acetyl-beta-D-glucosamine = GDP + 1,6-beta-D-Galactosyl-(alpha-1,2-L-fucosyl)-N-acetyl-D-glucosamine

Names: type 1 galactoside alpha-(1,2)-fucosyltransferase
EC numbers: 2.4.1.69 (type 1 galactoside alpha-(1,2)-fucosyltransferase)
Source identifiers: SABIO-RK 14004
MetaNetX MNXR132533
